A KEGG ortholog group

Functional classification:
- KEGG Orthology (KO) > Brite Hierarchies > Protein families: genetic information processing > Ubiquitin system
- Ubiquitin system > Ubiquitin ligases (E3) > Multi subunit Ring-finger type E3 > Cul3 complex > Adoptor and target recognizing subunit (BTB)

The ortholog described above: kelch-like protein 20
KEGG ortholog K10457
Symbol: KLHL20, KLEIP

Genes in model organisms:
- Homo sapiens (human): KLHL20
- Mus musculus (house mouse): Klhl20
- Drosophila melanogaster (fruit fly): dbo
- Caenorhabditis elegans (nematode): kel-20
- Rattus norvegicus (rat): Klhl20
- Danio rerio (zebrafish): klhl20

References:
- Lee YR et al. The Cullin 3 substrate adaptor KLHL20 mediates DAPK ubiquitination to control interferon responses. EMBO J 29:1748-61 (2010) PMID:20389280
